Reaction: ATP + D-1-Aminopropan-2-ol O-phosphate + Adenosyl cobyrinate hexaamide <-> ADP + Phosphate + Adenosyl cobinamide phosphate (SABIO-RK)